MNXR204880: reaction in the MetaNetX namespace

Reaction: acyl carrier protein + 1-hexadecanoyl-sn-glycero-3-phosphate = Palmitoyl-ACP (n-C16:0ACP) + sn-glycerol 3-phosphate
Not balanced or not checked.

The same reaction in each source database:
- VMH G3PAT160: Palmitoyl-ACP (n-C16:0ACP) + Glycerol 3-phosphate => acyl carrier protein + 1-hexadecanoyl-sn-glycerol 3-phosphate
